# Fadd, Fas (TNFRSF6)-associated via death domain (Rattus norvegicus)

Lipid-related gene in the LIPID MAPS Proteome Database (LMP012991). Gene ID 266610. UniProt Q8R2E7.

Synonyms: Mort1;
Map Location: 1q42
Summary: an important adaptor molecule in apoptosis signaling; may mediate hepatocyte death [RGD, Feb 2006]
KEGG pathways: Alzheimer's disease; Apoptosis; Chagas disease (American trypanosomiasis); Hepatitis B; Herpes simplex infection; Pathways in cancer; RIG-I-like receptor signaling pathway; TNF signaling pathway; Toll-like receptor signaling pathway; Tuberculosis
Reactome pathways: Activated TLR4 signalling; Apoptosis; Caspase-8 activation by cleavage; Death Receptor Signalling; Dimerization of procaspase-8; Extrinsic Pathway for Apoptosis; FasL/ CD95L signaling; Immune System; Innate Immune System; MyD88-independent cascade; NF-kB activation through FADD/RIP-1 pathway mediated by caspase-8 and -10; RIG-I/MDA5 mediated induction of IFN-alpha/beta pathways; Regulation by c-FLIP; TRAIL signaling; TRIF-mediated TLR3/TLR4 signaling; TRIF-mediated programmed cell death; Toll Like Receptor 3 (TLR3) Cascade; Toll Like Receptor 4 (TLR4) Cascade; Toll-Like Receptors Cascades
GO function: death receptor binding (IPI); protease binding (IPI); protein complex binding (IPI); tumor necrosis factor receptor binding (IPI)
GO process: T cell differentiation in thymus (ISS); T cell homeostasis (ISS); TRAIL-activated apoptotic signaling pathway (IEA); activation of cysteine-type endopeptidase activity (IEA); apoptotic process (ISS); cellular response to mechanical stimulus (IEA); defense response to virus (IEA); extrinsic apoptotic signaling pathway in absence of ligand (IEA); lymph node development (ISS); motor neuron apoptotic process (IEA); necroptotic signaling pathway (IEA); negative regulation of activation-induced cell death of T cells (ISS); negative regulation of necroptotic process (IEA); positive regulation of CD8-positive, alpha-beta cytotoxic T cell extravasation (ISS); positive regulation of I-kappaB kinase/NF-kappaB signaling (IEA); positive regulation of T cell mediated cytotoxicity (ISS); positive regulation of activated T cell proliferation (ISS); positive regulation of adaptive immune response (ISS); positive regulation of apoptotic process (IEA); positive regulation of extrinsic apoptotic signaling pathway via death domain receptors (IEA); positive regulation of interferon-gamma production (ISS); positive regulation of interleukin-8 production (IEA); positive regulation of macrophage differentiation (IEA); positive regulation of proteolysis (IEA); positive regulation of transcription from RNA polymerase II promoter (IEA); positive regulation of tumor necrosis factor production (IEA); positive regulation of type I interferon-mediated signaling pathway (IEA); protein heterooligomerization (IPI); spleen development (ISS); thymus development (ISS)
GO component: CD95 death-inducing signaling complex (IDA); cell body (IDA); cytoplasm (IDA); death-inducing signaling complex (IDA); membrane raft (IDA); neuron projection (IDA); protein complex (IDA); ripoptosome (ISS)
Domains: DEATH-like_dom; DED; Death_domain; FADD